Relations of Homo sapiens CYP2E1 in Recon X, through Pathway Commons
Pathway Commons derived these pairs by rule from the database's reactions. Any PMIDs belong to those reactions, and may not test the pair.

CYP2E1 catalyses a step that follows the step catalysed by ACSL1 [PMID 9694844, 9784915]; ACSL3 [PMID 9694844, 9784915]; ACSL4 [PMID 9694844, 9784915]; ACSL5 [PMID 9694844, 9784915]; EPHX1 [PMID 19131562, 21402133]; HSD17B2 [PMID 8099587, 9380738]; HSD17B7 [PMID 9380738, 12732193]; SLC16A3 [PMID 1537826, 7835905, 8476015, 8853285, 9425115, 9508842 and 7 more]; SLC16A7 [PMID 1537826, 7835905, 8476015, 8853285, 9425115, 9508842 and 7 more]; SLC27A2 [PMID 9694844, 9784915]; STS [PMID 2668275, 6957717, 10337002, 12038704].
CYP2E1 catalyses a step that precedes the step catalysed by ACSL1 [PMID 9694844, 9784915]; ACSL3 [PMID 9694844, 9784915]; ACSL4 [PMID 9694844, 9784915]; ACSL5 [PMID 9694844, 9784915]; ADH1A [PMID 1537826, 2296157, 8853285, 9823300, 12071861, 15987839 and 1 more]; ADH1B [PMID 1537826, 2296157, 8853285, 9823300, 12071861, 15987839 and 3 more]; ADH1C [PMID 1537826, 2296157, 8853285, 9823300, 12071861, 15987839 and 1 more]; ADH4 [PMID 1537826, 2296157, 8853285, 9823300, 12071861, 15987839 and 1 more]; ADH5 [PMID 1537826, 2296157, 8853285, 9823300, 12071861, 15987839 and 1 more]; ADH6 [PMID 1537826, 2296157, 8853285, 9823300, 12071861, 15987839 and 1 more]; ADH7 [PMID 1537826, 2296157, 8853285, 9823300, 12071861, 15987839 and 1 more]; ADHFE1 [PMID 1537826, 2296157, 8853285, 9823300, 12071861, 15987839 and 1 more]; AKR1A1 [PMID 1537826, 8853285, 9823300, 12071861, 16037240]; AKR1B1 [PMID 1537826, 8627510, 8853285, 9823300, 12071861, 16037240]; AKR7A2 [PMID 1537826, 2296157, 8853285, 9823300, 12071861, 15987839 and 1 more]; ALDH1A1 [PMID 10620320, 10998257, 12616643, 17084996, 17084997, 18845238 and 2 more]; ALDH1A2 [PMID 10620320, 12616643, 17084996, 17084997]; ALDH1A3 [PMID 10620320, 12616643, 17084996, 17084997]; ALDH3A1 [PMID 8627510, 10620320, 12616643, 17084996, 17084997, 18845238 and 1 more]; ALDH3A2 [PMID 8627510, 10620320, 12616643, 17084996, 17084997]; ALDH3B1 [PMID 8627510, 10620320, 12616643, 17084996, 17084997]; ALDH3B2 [PMID 8627510, 10620320, 12616643, 17084996, 17084997]; ALDH7A1 [PMID 10620320, 12616643, 17084996, 17084997]; ALDH9A1 [PMID 10620320, 12616643, 17084996, 17084997, 18845238, 18940187]; APRT [PMID 6014, 20958, 1537826, 4383524, 4391087, 7107625 and 6 more].
CYP2E1 catalyses a step that precedes the step catalysed by EPHX1; GLO1 [PMID 1537826, 7684374, 8449929, 8853285, 16037240]; HPRT1 [PMID 6014, 20958, 1537826, 4383524, 4391087, 7107625 and 6 more]; PTGR3 [PMID 1537826, 2296157, 8853285, 9823300, 12071861, 15987839 and 1 more]; SLC27A2 [PMID 9694844, 9784915].
CYP2E1 controls consumption of 17beta-estradiol [PMID 9380738]; 4-nitrophenolate [PMID 3233219, 15579107]; acetone [PMID 1537826, 8627510, 8853285, 15576447, 16037240]; arachidonate [PMID 8651708]; benzo[a]pyrene; dibenzo[a,l]pyrene; estrone [PMID 10337002, 12038704]; ethanol [PMID 409715, 3675576, 7562599, 8627510, 9028626, 9884161 and 14 more]; hydroxyacetone [PMID 1537826, 8853285, 16037240].
CYP2E1 controls production of 11,12-EET [PMID 8651708]; 14,15-EET [PMID 8651708]; 16alpha-hydroxyestrone [PMID 10337002, 12038704]; 2-hydroxy-17beta-estradiol [PMID 9380738]; 2-hydroxy-4-nitrophenolate [PMID 3233219, 15579107]; 5,6-EET [PMID 8651708]; 8,9-EET [PMID 8651708]; FAD [PMID 8651708]; acetaldehyde [PMID 409715, 3675576, 8627510, 9028626, 9884161, 10620320 and 3 more]; hydroxyacetone [PMID 1537826, 8627510, 8853285, 16037240]; methylglyoxal [PMID 1537826, 8853285, 16037240].